Reaction: 1-O-hexadecyl-sn-glycero-3-phosphate + NADP(+) = 1-O-Hexadecyl glycerone phosphate + NADPH
Not balanced or not checked.
Compounds:
- 1-O-hexadecyl-sn-glycero-3-phosphate (MNXM116015; chebi:77580), C19H39O6P, charge -2, SMILES CCCCCCCCCCCCCCCCOC[C@@H](O)COP(=O)([O-])[O-]
- NADP(+) (MNXM5; chebi:58349), C21H25N7O17P3, charge -3, SMILES NC(=O)C1=CC=C[N+]([C@@H]2O[C@H](COP(=O)([O-])OP(=O)([O-])OC[C@H]3O[C@@H](N4C=NC5=C4N=CN=C5N)[C@H](OP(=O)([O-])[O-])[C@@H]3O)[C@@H](O)[C@H]2O)=C1
- 1-O-Hexadecyl glycerone phosphate (MNXM162885; sabiorkM:24791)
- NADPH (MNXM738702; chebi:57783), C21H26N7O17P3, charge -4, SMILES NC(=O)C1=CN([C@@H]2O[C@H](COP(=O)([O-])OP(=O)([O-])OC[C@H]3O[C@@H](N4C=NC5=C4N=CN=C5N)[C@H](OP(=O)([O-])[O-])[C@@H]3O)[C@@H](O)[C@H]2O)C=CC1

The same reaction in each source database:
- SABIO-RK: NADPH + 1-O-Hexadecyl glycerone phosphate = NADP+ + 1-O-Hexadecyl-sn-glycerol 3-phosphate
- SABIO-RK: H+ + NADPH + 1-O-Hexadecyl glycerone phosphate = NADP+ + 1-O-Hexadecyl-sn-glycerol 3-phosphate

Names: acylglycerone-phosphate reductase
EC numbers: 1.1.1.101 (acylglycerone-phosphate reductase)
Source identifiers: SABIO-RK 11909, SABIO-RK 9838
MetaNetX MNXR130905
